Pathway figure: Proposed effect of volatile anesthetics on renal tubular cells and the sphingosine-1-phosphate signaling pathway
Paper: Molecular Aspects of Volatile Anesthetic-Induced Organ Protection and Its Potential in Kidney Transplantation. Gertrude J. Nieuwenhuijs-Moeke, et al. Int J Mol Sci. 2021 Mar;22(5):2727. PMC7962839, F3

Caption: Proposed effect of volatile anesthetics on renal tubular cells and the sphingosine-1-phosphate signaling pathway. Exposure of renal tubular cells leads to the externalization of phosphatidylserine (PS) with a release of transforming growth factor-β (TGF-β) and the formation of caveolae with sequestration of key signaling proteins such as TGF-β receptors, extracellular regulated kinase (ERK), sphingosine kinase 1 (SK-1) and sphingosine-1-phosphate (S1P). SMAD-3: mothers against decapentaplegic homolog 3; CD: cluster of differentiation; HIF-α: hypoxic inducible factor-α; A1AR: A1 adenosine receptor; IL-11: interleukin 11; IL-11R: IL-11 receptor. Adapted from: Fukazawa K, Lee HT. Volatile anesthetics and AKI: risks, mechanisms, and a potential therapeutic window. J. Am. Soc. Nephrol. 2014 May; 25(5):884–892. doi:10.1681/ASN.2013111215.
